Type: protein
Organism: Homo sapiens

Curated causal relations that act on it:
ADIPOQ (Adiponectin) up-regulates [this protein] by binding.
  Evidence (PMID 16622416; Homo sapiens): Two adiponectin receptors, [this protein] and adipor2, have recently been identified.

GRK2 (G protein-coupled receptor kinase 2) down-regulates the activity of [this protein] by phosphorylation.
  Evidence (PMID 25696921; Homo sapiens): [this protein] is Directly Phosphorylated by GRK2. In summary, our study demonstrates for the first time that cardiometabolic-regulatory, anti-inflammatory, and cardioprotective functions of APN are significantly impaired by GRK2 mediated [this protein] phosphorylative desensitization during a critical period of post-MI HF development.

GRK2 (G protein-coupled receptor kinase 2) destabilizes [this protein] by phosphorylation at Ser205 (EKVSRTFsKLDYSGI).
  Evidence (PMID 35611695; Mus musculus, cardiomyocyte cell line): . GRK2-induced [this protein] endocytosis and degradation were blocked by AdipoR1S205A overexpression. Moreover, AdipoR1S205E (pseudophosphorylation) phenocopied GRK2 effects, promoted [this protein] endocytosis and degradation, and inhibited [this protein] biological function.

Regulated entity: ADIPOR1
Identifier: Q96A54
Protein name: Adiponectin receptor protein 1